MNXR204721: reaction in the MetaNetX namespace

Reaction: linoelaidic acid (MNXM1108070) + ATP (MNXM3) + CoA (MNXM727276) = diphosphate (MNXM11) + linoelaidyl coenzyme A (MNXM1560664) + H(+) (MNXM1) + AMP (MNXM728294)
Mass and charge balanced.
Compounds:
- linoelaidic acid (MNXM1108070; chebi:75108), C18H32O2, charge 0, SMILES CCCCC/C=C/C/C=C/CCCCCCCC(=O)O
- ATP (MNXM3; chebi:30616), C10H12N5O13P3, charge -4, SMILES NC1=NC=NC2=C1N=CN2[C@@H]1O[C@H](COP(=O)([O-])OP(=O)([O-])OP(=O)([O-])[O-])[C@@H](O)[C@H]1O
- CoA (MNXM727276; chebi:57287), C21H32N7O16P3S, charge -4, SMILES CC(C)(COP(=O)([O-])OP(=O)([O-])OC[C@H]1O[C@@H](N2C=NC3=C2N=CN=C3N)[C@H](O)[C@@H]1OP(=O)([O-])[O-])[C@@H](O)C(=O)NCCC(=O)NCCS
- diphosphate (MNXM11; chebi:33019), HO7P2, charge -3, SMILES [H]OP(=O)([O-])OP(=O)([O-])[O-]
- linoelaidyl coenzyme A (MNXM1560664; vmhM:lneldccoa), C39H62N7O17P3S, charge -4, SMILES CCCCCC=CCC=CCCCCCCCC(=O)SCCN=C([O-])CCN=C([O-])C(O)C(C)(C)COP(=O)(O)OP(=O)(O)OCC1OC(N2C=NC3=C(N)N=CN=C32)C(O)C1OP(=O)([O-])[O-]
- H(+) (MNXM1; mnx:PROTON), H, charge 1, SMILES [H+]
- AMP (MNXM728294; chebi:456215), C10H12N5O7P, charge -2, SMILES NC1=NC=NC2=C1N=CN2[C@@H]1O[C@H](COP(=O)([O-])[O-])[C@@H](O)[C@H]1O

The same reaction in each source database:
- VMH FACOAL1822: ATP + Coenzyme A + linoelaidic acid (all trans C18:2) => AMP + Diphosphate + linoelaidyl coenzyme A
- VMH HMR_2964: ATP + Coenzyme A + linoelaidic acid (all trans C18:2) => AMP + Diphosphate + linoelaidyl coenzyme A
